Relations of Homo sapiens GYS1 in Recon X, through Pathway Commons
The pairs below are inferred automatically from reactions and complexes. Any citations are for those, not for the pair itself.

GYS1 catalyses a step that follows the step catalysed by DHCR24 [PMID 7050120, 8602861, 9857012, 15238248]; GALE [PMID 8602861, 9857012, 10801319, 11117433, 15175331, 15238248 and 8 more]; GYG1 [PMID 8602861, 9857012, 15238248]; GYG2 [PMID 8602861, 9857012, 15238248]; GYS2 [PMID 8602861, 9857012, 15238248]; PYGB [PMID 3346228, 8602861, 9857012, 15238248]; PYGL [PMID 3346228, 8602861, 9857012, 15238248]; PYGM [PMID 3346228, 8602861, 9857012, 15238248]; SLC35A3 [PMID 1730575, 3093474, 8602861, 9857012, 10393322, 15082721 and 3 more]; SLC35B4 [PMID 1730575, 3093474, 8602861, 9857012, 10393322, 15082721 and 3 more]; SLC35D2 [PMID 1730575, 3093474, 8602861, 9857012, 10393322, 15082721 and 3 more]; UGP2 [PMID 5348606, 5427280, 8602861, 8631325, 9119383, 9857012 and 9 more].
GYS1 catalyses a step that precedes the step catalysed by CMPK1 [PMID 8602861, 9857012, 10462544, 11912132, 15238248]; GYG1 [PMID 8602861, 9857012, 15238248]; GYG2 [PMID 8602861, 9857012, 15238248]; GYS2 [PMID 8602861, 9857012, 15238248]; HACD1 [PMID 8602861, 8661012, 9857012, 10395894, 10721716, 15238248 and 1 more]; HACD2 [PMID 8602861, 8661012, 9857012, 10395894, 10721716, 15238248 and 1 more]; NME1 [PMID 8602861, 9857012, 15238248]; NME2 [PMID 8602861, 9857012, 15238248]; NME3 [PMID 8602861, 9857012, 15238248]; NME6 [PMID 8602861, 9857012, 15238248]; RRM1 [PMID 8602861, 9857012, 14729598, 15238248]; RRM2 [PMID 8602861, 9857012, 14729598, 15238248]; SI [PMID 8602861, 9857012, 11945275, 15238248].
GYS1 controls consumption of UDP-D-glucose(2-) [PMID 8602861, 9857012, 15238248].
GYS1 controls production of UDP(3-) [PMID 8602861, 9857012, 15238248].
GYS1 is in a complex with GYG1; GYG2.